Tetrahydrofolate interconversion in Pseudomonas entomophila (strain DSM 28517 / CCUG 61470 / CECT 7985 / L48)

Class: One-carbon metabolism

Member: Bifunctional protein FolD, gene folD (PSEEN1862), UniProt Q1ICB3, EC 1.5.1.5, 3.5.4.9
  (6R)-5,10-methylene-5,6,7,8-tetrahydrofolate + NADP(+) = (6R)-5,10-methenyltetrahydrofolate + NADPH [RHEA:22812]
  (6R)-5,10-methenyltetrahydrofolate + H2O = (6R)-10-formyltetrahydrofolate + H(+) [RHEA:23700]
  Function: Catalyzes the oxidation of 5,10-methylenetetrahydrofolate to 5,10-methenyltetrahydrofolate and then the hydrolysis of 5,10-methenyltetrahydrofolate to 10-formyltetrahydrofolate.
  Evidence for the pathway: by sequence model
